Organism: Mus musculus
Specific function: Transcriptional repressor that binds CpG islands in promoters where the DNA is methylated at position 5 of cytosine within CpG dinucleotides. Binding is abolished by the presence of 7-mG that is produced by DNA damage by methylmethanesulfonate (MMS). Acts as transcriptional repressor and plays a role in gene silencing by recruiting ATF7IP, which in turn recruits factors such as the histone methyltransferase SETDB1. Probably forms a complex with SETDB1 and ATF7IP that represses transcription and couples DNA methylation and histone 'Lys-9' trimethylation. Isoform 1 can also repress transcription from unmethylated promoters.
Domains: MBD (PF01429), zf-CXXC (PF02008)

Associated metabolites
CpG dinucleotides

Gene Ontology
Biological process: negative regulation of gene expression; negative regulation of astrocyte differentiation
Cellular component: cytoplasm; nucleus; heterochromatin; nuclear speck; nuclear matrix; chromatin
Molecular function: DNA binding; double-stranded methylated DNA binding; zinc ion binding; chromatin binding; methyl-CpG binding; unmethylated CpG binding

References
PMID 15489334, PMID 16141072, PMID 9774669, PMID 10441743, PMID 12697822, PMID 15060159, PMID 15777793

Protein: Methyl-CpG-binding domain protein 1 (gene MBD1, UniProt Q9Z2E2, HMDBP12768); also called Methyl-CpG-binding protein MBD1